Plasmalogens and Photooxidative Stress Signaling in Myxobacteria, and How it Unmasked CarF/TMEM189 as the Δ1′-Desaturase PEDS1 for Human Plasmalogen Biosynthesis
Plasmalogens and Photooxidative Stress Signaling in Myxobacteria, and How it Unmasked CarF/TMEM189 as the Δ1′-Desaturase PEDS1 for Human Plasmalogen Biosynthesis. S. Padmanabhan, et al. Front Cell Dev Biol. 2022;10:884689. PMC9131029, F1

Chemical structures of plasmalogens and generation of the hallmark vinyl ether bond. (A) Chemical structures represented as Fischer projections of the ester-linked diacyl glycerophospholipids (left), alkyl ether lipids (middle), and vinyl ether lipids or plasmalogens (right). The vinyl ether and its precursor alkyl ether bond are highlighted in red and shaded orange and grey, respectively; sn positions are indicated; R1 and R2 represent hydrocarbon chains at the sn-1 and sn-2 positions, respectively; X = ethanolamine (Etn) or choline (Cho) moiety. (B) Representative human plasmalogens. PE (P-18:0/18:1 (9Z)) or 1-(1Z-octadecenyl)-2-(9Z-octadecenoyl)-sn-glycero-3-phosphoethanolamine; PE (P-18:0/20:4 (5Z,8Z,11Z,14Z)) or 1-(1Z-octadecenyl)-2-(5Z,8Z,11Z,14Z-eicosatetraenoyl)-sn-glycero-3-phosphoethanolamine (5Z,8Z,11Z,14Z-eicosatetraenoyl = arachidonyl); PE (P-18:0/22:6 (4Z,7Z,10Z,13Z,16Z,19Z)) or 1-(1Z-octadecenyl)-2-(4Z,7Z,10Z,13Z,16Z,19Z-docosahexaenoyl)-sn-glycero-3-phosphoethanolamine. LIPID MAPS Structure Database (https://www.lipidmaps.org/databases/lmsd) common and systematic names are used. (C) Vinyl ether bond formation in plasmalogens by the aerobic (oxidative) pathway in myxobacteria and animals and the anaerobic (reductive) route in anaerobic bacteria.

Automatic matches of the figure's words to Homo sapiens gene names (unchecked): SLC38A3, SLC38A5, PEDS1, CARF, CDKN2AIP, OFCC1
